alpha-D-Glc-(1->2)-alpha-D-Glc-(1->3)-[alpha-D-Gal-(1->6)]-alpha-D-Glc-(1->3)-[L-alpha-D-Hep-(1->7)]-4-O-PO3(2-)-L-alpha-D-Hep-(1->3)-4-O-PO3(2-)-L-alpha-D-Hep-(1->5)-[alpha-Kdo-(2->4)]-alpha-Kdo-(2->6)-lipid A + ADP-L-glycero-beta-D-manno-heptose = lipid A-core + ADP + H(+)
Rhea reaction RHEA:30019

Participants:
- alpha-D-Glc-(1->2)-alpha-D-Glc-(1->3)-[alpha-D-Gal-(1->6)]-alpha-D-Glc-(1->3)-[L-alpha-D-Hep-(1->7)]-4-O-PO3(2-)-L-alpha-D-Hep-(1->3)-4-O-PO3(2-)-L-alpha-D-Hep-(1->5)-[alpha-Kdo-(2->4)]-alpha-Kdo-(2->6)-lipid A [galactosyl-(glucosyl)3-(heptosyl)3-(KDO)2-lipid A-bisphosphate(10−)]: CHEBI:62003; formula C155H270N2O83P4, charge -10; SMILES CCCCCCCCCCCCCC(=O)O[C@H](CCCCCCCCCCC)CC(=O)O[C@@H]1[C@@H](NC(=O)C[C@@H](CCCCCCCCCCC)OC(=O)CCCCCCCCCCC)[C@H](OC[C@H]2O[C@H](OP(=O)([O-])[O-])[C@H](NC(=O)C[C@H](O)CCCCCCCCCCC)[C@@H](OC(=O)C[C@H](O)CCCCCCCCCCC)[C@@H]2O)O[C@H](CO[C@]2(C(=O)[O-])C[C@@H](O[C@]3(C(=O)[O-])C[C@@H](O)[C@@H](O)[C@@H]([C@H](O)CO)O3)[C@@H](O[C@H]3O[C@H]([C@@H](O)CO)[C@@H](OP(=O)([O-])[O-])[C@H](O[C@H]4O[C@H]([C@@H](O)COC5O[C@H]([C@@H](O)CO)[C@@H](O)[C@H](O)[C@@H]5O)[C@@H](OP(=O)([O-])[O-])[C@H](OC5O[C@H](COC6O[C@H](CO)[C@H](O)[C@H](O)[C@H]6O)[C@@H](O)[C@H](OC6O[C@H](CO)[C@@H](O)[C@H](O)[C@H]6OC6O[C@H](CO)[C@@H](O)[C@H](O)[C@H]6O)[C@H]5O)[C@@H]4O)[C@@H]3O)[C@@H]([C@H](O)CO)O2)[C@H]1OP(=O)([O-])[O-]
- ADP-L-glycero-beta-D-manno-heptose [ADP-L-glycero-β-D-manno-heptose(2−)]: CHEBI:61506; formula C17H25N5O16P2, charge -2; SMILES Nc1ncnc2c1ncn2[C@@H]1O[C@H](COP(=O)([O-])OP(=O)([O-])O[C@@H]2O[C@H]([C@@H](O)CO)[C@@H](O)[C@H](O)[C@@H]2O)[C@@H](O)[C@H]1O
- lipid A-core [lipid A-core(10−)]: CHEBI:62004; formula C162H282N2O89P4, charge -10; SMILES CCCCCCCCCCCCCC(=O)O[C@H](CCCCCCCCCCC)CC(=O)O[C@@H]1[C@@H](NC(=O)C[C@@H](CCCCCCCCCCC)OC(=O)CCCCCCCCCCC)[C@H](OC[C@H]2O[C@H](OP(=O)([O-])[O-])[C@H](NC(=O)C[C@H](O)CCCCCCCCCCC)[C@@H](OC(=O)C[C@H](O)CCCCCCCCCCC)[C@@H]2O)O[C@H](CO[C@]2(C(=O)[O-])C[C@@H](O[C@]3(C(=O)[O-])C[C@@H](O)[C@@H](O)[C@@H]([C@H](O)CO)O3)[C@@H](O[C@H]3O[C@H]([C@@H](O)CO)[C@@H](OP(=O)([O-])[O-])[C@H](O[C@H]4O[C@H]([C@@H](O)CO[C@H]5O[C@H]([C@@H](O)CO)[C@@H](O)[C@H](O)[C@@H]5O)[C@@H](OP(=O)([O-])[O-])[C@H](O[C@H]5O[C@H](CO[C@H]6O[C@H](CO)[C@H](O)[C@H](O)[C@H]6O)[C@@H](O)[C@H](O[C@H]6O[C@H](CO)[C@@H](O)[C@H](O)[C@H]6O[C@H]6O[C@H](CO[C@H]7O[C@H]([C@@H](O)CO)[C@@H](O)[C@H](O)[C@@H]7O)[C@@H](O)[C@H](O)[C@H]6O)[C@H]5O)[C@@H]4O)[C@@H]3O)[C@@H]([C@H](O)CO)O2)[C@H]1OP(=O)([O-])[O-]
- ADP [ADP(3−)]: CHEBI:456216; formula C10H12N5O10P2, charge -3; SMILES Nc1ncnc2c1ncn2[C@@H]1O[C@H](COP(=O)([O-])OP(=O)([O-])[O-])[C@@H](O)[C@H]1O
- H(+) [hydron]: CHEBI:15378; formula H, charge 1; SMILES [H+]
Reaction SMILES (left to right): [H][C@]1([C@H](O)CO)O[C@@](O[C@@H]2C[C@](OC[C@H]3O[C@@H](OC[C@H]4O[C@H](OP(=O)([O-])[O-])[C@H](NC(=O)C[C@H](O)CCCCCCCCCCC)[C@@H](OC(=O)C[C@H](O)CCCCCCCCCCC)[C@@H]4O)[C@H](NC(=O)C[C@@H](CCCCCCCCCCC)OC(=O)CCCCCCCCCCC)[C@@H](OC(=O)C[C@@H](CCCCCCCCCCC)OC(=O)CCCCCCCCCCCCC)[C@@H]3OP(=O)([O-])[O-])(C(=O)[O-])O[C@]([H])([C@H](O)CO)[C@@H]2O[C@H]2O[C@H]([C@@H](O)CO)[C@@H](OP(=O)([O-])[O-])[C@H](O[C@H]3O[C@H]([C@@H](O)COC4O[C@H]([C@@H](O)CO)[C@@H](O)[C@H](O)[C@@H]4O)[C@@H](OP(=O)([O-])[O-])[C@H](OC4O[C@H](COC5O[C@H](CO)[C@H](O)[C@H](O)[C@H]5O)[C@@H](O)[C@H](OC5O[C@H](CO)[C@@H](O)[C@H](O)[C@H]5OC5O[C@H](CO)[C@@H](O)[C@H](O)[C@H]5O)[C@H]4O)[C@@H]3O)[C@@H]2O)(C(=O)[O-])C[C@@H](O)[C@H]1O.[H][C@]1([C@@H](O)CO)O[C@@H](OP(=O)([O-])OP(=O)([O-])OC[C@H]2O[C@@H](N3C=NC4=C(N)N=CN=C43)[C@H](O)[C@@H]2O)[C@@H](O)[C@@H](O)[C@@H]1O>>[H][C@]1([C@H](O)CO)O[C@@](O[C@@H]2C[C@](OC[C@H]3O[C@@H](OC[C@H]4O[C@H](OP(=O)([O-])[O-])[C@H](NC(=O)C[C@H](O)CCCCCCCCCCC)[C@@H](OC(=O)C[C@H](O)CCCCCCCCCCC)[C@@H]4O)[C@H](NC(=O)C[C@@H](CCCCCCCCCCC)OC(=O)CCCCCCCCCCC)[C@@H](OC(=O)C[C@@H](CCCCCCCCCCC)OC(=O)CCCCCCCCCCCCC)[C@@H]3OP(=O)([O-])[O-])(C(=O)[O-])O[C@]([H])([C@H](O)CO)[C@@H]2O[C@H]2O[C@H]([C@@H](O)CO)[C@@H](OP(=O)([O-])[O-])[C@H](O[C@H]3O[C@H]([C@@H](O)CO[C@H]4O[C@H]([C@@H](O)CO)[C@@H](O)[C@H](O)[C@@H]4O)[C@@H](OP(=O)([O-])[O-])[C@H](O[C@H]4O[C@H](CO[C@H]5O[C@H](CO)[C@H](O)[C@H](O)[C@H]5O)[C@@H](O)[C@H](O[C@H]5O[C@H](CO)[C@@H](O)[C@H](O)[C@H]5O[C@H]5O[C@H](CO[C@H]6O[C@H]([C@@H](O)CO)[C@@H](O)[C@H](O)[C@@H]6O)[C@@H](O)[C@H](O)[C@H]5O)[C@H]4O)[C@@H]3O)[C@@H]2O)(C(=O)[O-])C[C@@H](O)[C@H]1O.NC1=NC=NC2=C1N=CN2[C@@H]1O[C@H](COP(=O)([O-])OP(=O)([O-])[O-])[C@@H](O)[C@H]1O.[H+]
Status: approved, chemically balanced.
Gene Ontology function: GO:0071968 lipid A-core heptosyltransferase activity
Cross-references: EcoCyc RXN0-5127; MetaCyc RXN0-5127

Enzymes curated in Swiss-Prot (1 proteins, 1 organisms):
- Escherichia coli (strain K12): waaU, Putative lipopolysaccharide heptosyltransferase 4 (P27242; curator inference; PMID:9791168)

Literature: PMID:1385388
